MNXR205357: reaction in the MetaNetX namespace

Reaction: 3(S)-Hydroxy-9-Cis-Eicosenoyl Coenzyme A (MNXM1560521) = (2E,9Z)-eicosadienoyl-CoA (MNXM744594) + H2O (WATER)
Mass and charge balanced.
Compounds:
- 3(S)-Hydroxy-9-Cis-Eicosenoyl Coenzyme A (MNXM1560521; vmhM:M00707), C41H68N7O18P3S, charge -4, SMILES CCCCCCCCCCC=CCCCCCC(O)CC(=O)SCCN=C([O-])CCN=C([O-])C(O)C(C)(C)COP(=O)(O)OP(=O)(O)OCC1OC(N2C=NC3=C(N)N=CN=C32)C(O)C1OP(=O)([O-])[O-]
- (2E,9Z)-eicosadienoyl-CoA (MNXM744594; chebi:232892), C41H66N7O17P3S, charge -4, SMILES CCCCCCCCCC/C=C\CCCCC/C=C/C(=O)SCCNC(=O)CCNC(=O)[C@H](O)C(C)(C)COP(=O)([O-])OP(=O)([O-])OC[C@H]1O[C@@H](N2C=NC3=C2N=CN=C3N)[C@H](O)[C@@H]1OP(=O)([O-])[O-]
- H2O (WATER; mnx:WATER), H2O, charge 0, SMILES [H]O[H]

The same reaction in each source database:
- VMH HMR_2349: 3(S)-Hydroxy-9-Cis-Eicosenoyl Coenzyme A => Water + Trans,Cis-2,9-Eicosadienoyl Coenzyme A
